Pathway figure: Lactoferrin Retargets Human Adenoviruses to TLR4 to Induce an Abortive NLRP3-Associated Pyroptotic Response in Human Phagocytes
Paper: Lactoferrin Retargets Human Adenoviruses to TLR4 to Induce an Abortive NLRP3-Associated Pyroptotic Response in Human Phagocytes. Coraline Chéneau, et al. Front Immunol. 2021;12:685218. PMC8173049, F7
Possible Homo sapiens genes, matched automatically to the figure's text: TLR4, TIRAP, MYD88, NLRP3, CASP1, TNF, LBP, RIPK1, RIPK3, IL1B, GSDMD
Possible Mus musculus genes, matched automatically to the figure's text: Tlr4, Tirap, Myd88, Nlrp3, Casp1, Tnf, Lbp, Ripk1, Ripk3, Gsdmd, nt

Caption: TLR4-mediated HAdV-lactoferrin uptake in DCs and IL-1β release Lactoferrin binds to HAdV capsid and retargets the capsid toward TLR4 complex on the cells surface. Following TLR4 engagement, its TIR domain recruits MyD88 and TIRAP, which bridge TLRs to IRAK and MAPK family members that activate NF-kB, AP-1, and IRF. This priming event initiates transcription of genes coding for inflammasome components (e.g., NLRP3 and IL-1β). Under prototypic conditions, DCs detect a second perturbation (signal 2) that induced ROS release (mitochondrial stress) or K+ efflux (perturbations of cellular integrity), and/or cathepsin B release from lysosome rupture. These pathways do not appear to be activated by HAdV-lactoferrin complexes. In addition to TLR4 pathways, the RIPK1-RIPK3 pathway is activated through an autocrine-TNF release. During inflammasome formation, pro-caspase-1 auto-activation induces cleavage of pro-IL-1β and likely GSDMD, which will initiate, but not complete, the loss of plasma membrane integrity via pore formation, allowing IL-1β release. Twenty-four hours post-challenge, DC membrane integrity is intact, consistent with the involvement of ESCRT-III complex and repairing GSDMD pores.
